Organism: Streptococcus pyogenes serotype M4 (strain MGAS10750)

Sub-pathway: D-glyceraldehyde 3-phosphate and glycerone phosphate from D-tagatose 6-phosphate
Step 1 of 2: Tagatose-6-phosphate kinase, gene lacC (MGAS10750_Spy1733), UniProt Q1J4Q3, EC 2.7.1.144
  D-tagatofuranose 6-phosphate + ATP = D-tagatofuranose 1,6-bisphosphate + ADP + H(+) [RHEA:12420]
  Evidence for the pathway: by sequence model

Pathway: D-tagatose 6-phosphate degradation (carbohydrate metabolism) in Streptococcus pyogenes serotype M4 (strain MGAS10750).
